Organism: Homo sapiens
Source: miRTarBase
Content: experimentally tested microRNA to target interactions; genes are those of the organism named

Weak evidence from HITS-CLIP, PMID 19536157 (44):
PHF7 OLR1 HARS1 SLC12A3 ZDHHC22 TNPO2 AMZ1 DIP2A NUP42 PLEKHG4B APOA5 LHX5 MACC1 RETSAT DDX42 GJB1 CACNB1 ATP5MF-PTCD1 TMEM44 GATAD2B HOXB8 ZNF619 CHD4 C1D PAFAH2
PEBP1 NUDT18 TBC1D21 LTB4R2 TMT1A CYSLTR2 TMEM178B ATP2B1 FKRP PTPRF PTCD1 LRRC4 WNT4 MED7 UBD URM1 MED8 MAPK1 ASIC4

Weak evidence from HITS-CLIP, PMID 23313552 (3):
- ANGEL1 (angel homolog 1)
- KCNA7 (potassium voltage-gated channel subfamily A member 7)
- SPATA2 (spermatogenesis associated 2)

Weak evidence from HITS-CLIP, PMID 23824327 (217):
FBXO2, ADAM19, PRXL2A, SMG7, MAPK14, SHISA6, KLHL9, TRIM66, DENR, CDC42EP4, TRIM33, TSKU, AREL1, MCU, ZNF562, CAPRIN1, GRID1, PLCXD3, SP9, ZNF488, RAP2B, ZNF644, IL2RA, SH3BP5L, CYBB,
OCIAD2, RAB8A, VAT1, ANTXR2, PHF1, PTCD3, SPTLC2, HEYL, FER, KLHL25, RUSC2, CNNM3, ARRB1, PALM2AKAP2, KCTD7, SORD, FRMPD4, DPY19L1, GTF2H5, POMGNT1, POU2F1, KLHL12, PRKAB1, LNPEP, SEMA3E,
CLNK, RAB13, PSMB2, ONECUT3, ZSCAN22, PLEKHA2, SH3PXD2A, KRT32, TOGARAM2, SLC25A32, WDR5B, CXXC5, PTGIS, GNAZ, PHF19, PDCL, AGTRAP, PELI3, DVL1, EPHX2, MYO1F, ZNF638, TNFSF15, CTSV, SLC1A1,
GPC5, SH2D4A, PI4K2B, LGALSL, F11R, TMEM151B, ATP9A, STOML1, KIAA1958, GPR107, NODAL, LSAMP, BCAS2, ZBTB21, BHLHE40, KCNQ3, SLC27A2, FAHD2A, MACROD2, SLC30A3, DUSP28, PTPN14, SEC63, STC1, ARSL,
ANTXR1, FCRL4, BHLHE22, SURF6, UBXN2A, TMEM170B, HOXB6, QPRT, ZMAT3, SVOP, CCDC171, KSR2, TDRD6, PKHD1L1, MAGEB4, LENG9, LINC00598, PIK3C2B, TBC1D13, CA8, SHB, MAP3K9, NAV1, IFT38, RRM2,
PHF21B, XRCC2, TMEM109, CCDC9B, NEURL1B, VN1R1, SMAD2, TXLNB, RHOB, SIT1, CCRL2, ZMIZ2, ATP6AP1L, GRIN2B, EIF2B5, EXTL3, IQSEC1, CALHM5, MRPS27, ZNF398, TRIB1, SHANK2, TRIM39, IQCE, CCR5,
PLXNA3, MKKS, PAOX, DUOX2, LCOR, PSMB5, ZNF48, MYOCD, CENPN, C1orf50, CDH8, C1orf210, QTMAN, RUNDC1, SLC5A12, FAM110A, STK40, DCTN5, CGGBP1, THBS2, CLIC5, SPIRE2, GIPC1, ZDHHC5, SLC12A5,
PANK1, GABRG2, RCOR1, SND1, PYCARD, SZRD1, STC2, MON1B, ZBTB16, TECPR2, MDFI, EMX2, NFE2L1, ACSBG1, SLC25A17, TFAP2A, ZNF483, PITPNM3, TMX4, MEX3A, PATJ, ZNF225, SELENON, BIRC5, TMEM87B,
ST8SIA3, UNC13D, CMBL, HRK, EEIG2, KCNJ6, GJD3, CD68, SLC35B1, DERL2, KCNK12, HLCS, TMEM170A, RAB43, PPP1R3G, JPH3, ZNF22

Weak evidence from HITS-CLIP, PMID 24906430 (1):
- LINS1 (lines homolog 1)

Weak evidence from HITS-CLIP, PMID 27418678 (1):
PRKAR2A

Weak evidence from HITS-CLIP, PMID 28735896 (4):
- CPE (carboxypeptidase E)
- TMCC2 (transmembrane and coiled-coil domain family 2)
- TMEM132B (transmembrane protein 132B)
- ZSWIM5 (zinc finger SWIM-type containing 5)

Weak evidence from PAR-CLIP, PMID 20371350 (6):
BACH1, CCNT1, GAN, KMT2D, MTMR10, ZBTB7A

Weak evidence from PAR-CLIP, PMID 21572407 (6):
- GABARAPL1 (GABA type A receptor associated protein like 1)
- GDE1 (glycerophosphodiester phosphodiesterase 1)
- HOXA10 (homeobox A10)
- MAZ (MYC associated zinc finger protein)
- RNF20 (ring finger protein 20)
- TMA16 (translation machinery associated 16 homolog)

Weak evidence from PAR-CLIP, PMID 22012620 (10):
- ADRB1 (adrenoceptor beta 1)
- ARC (activity regulated cytoskeleton associated protein)
- CCDC43 (coiled-coil domain containing 43)
- CSNK2A1 (casein kinase 2 alpha 1)
- PEX5L (peroxisomal biogenesis factor 5 like)
- QKI (QKI, KH domain containing RNA binding)
- SLCO1B3 (solute carrier organic anion transporter family member 1B3)
- SRARP (steroid receptor associated and regulated protein)
- TBPL2 (TATA-box binding protein like 2)
- TMEM74B (transmembrane protein 74B)

Weak evidence from PAR-CLIP, PMID 22100165 (1):
- PTPRG (protein tyrosine phosphatase receptor type G)

Weak evidence from PAR-CLIP, PMID 23446348 (2):
- NSD1 (nuclear receptor binding SET domain protein 1)
- PPP1R1A (protein phosphatase 1 regulatory inhibitor subunit 1A)

Weak evidence from PAR-CLIP, PMID 23592263 (8):
CAPN15, DYNLL2, ENDOD1, GPR75, KIAA1191, PLD6, PPM1F, PPP6R1

Weak evidence from PAR-CLIP, PMID 26701625 (1):
PRR14L

Weak evidence from PAR-CLIP, PMID 27292025 (4):
MIMS2, AK3, BARHL1, TACC2

microRNA: hsa-miR-4469
